chrac1 (ZFIN:ZDB-GENE-050227-18)
Organism: Danio rerio
Type: Gene Ontology causal activity model

Annotated activities:
- chrac1 acts causally upstream of or within primitive erythrocyte differentiation [mutant phenotype: PMID 24240475]